GRB2-related adaptor protein 2
KEGG ortholog K07366
Symbol: GRAP2, GADS

Pathways
- T cell receptor signaling pathway (map04660)

Genes in model organisms
- Homo sapiens (human): GRAP2
- Mus musculus (house mouse): Grap2
- Rattus norvegicus (rat): Grap2
- Danio rerio (zebrafish): grap2b, grap2a

Cross-references
- GO: 0005070

References
- Qiu M et al. Molecular cloning and expression of human grap-2, a novel leukocyte-specific SH2- and SH3-containing adaptor-like protein that binds to gab-1. Biochem Biophys Res Commun 253:443-7 (1998) PMID:9878555
